3,4-dihydroxybenzaldehyde + NAD(+) + H2O = 3,4-dihydroxybenzoate + NADH + 2 H(+)
Rhea reaction RHEA:36311

Participants:
- 3,4-dihydroxybenzaldehyde: CHEBI:50205; formula C7H6O3, charge 0; SMILES O=Cc1ccc(O)c(O)c1
- NAD(+) [NAD(1−)]: CHEBI:57540; formula C21H26N7O14P2, charge -1; SMILES NC(=O)c1ccc[n+]([C@@H]2O[C@H](COP(=O)([O-])OP(=O)([O-])OC[C@H]3O[C@@H](n4cnc5c(N)ncnc54)[C@H](O)[C@@H]3O)[C@@H](O)[C@H]2O)c1
- H2O [water]: CHEBI:15377; formula H2O, charge 0; SMILES O
- 3,4-dihydroxybenzoate: CHEBI:36241; formula C7H5O4, charge -1; SMILES O=C([O-])c1ccc(O)c(O)c1
- NADH [NADH(2−)]: CHEBI:57945; formula C21H27N7O14P2, charge -2; SMILES NC(=O)C1=CN([C@@H]2O[C@H](COP(=O)([O-])OP(=O)([O-])OC[C@H]3O[C@@H](n4cnc5c(N)ncnc54)[C@H](O)[C@@H]3O)[C@@H](O)[C@H]2O)C=CC1
- 2 x H(+) [hydron]: CHEBI:15378; formula H, charge 1; SMILES [H+]
Reaction SMILES (left to right): [H]C(=O)C1=CC(O)=C(O)C=C1.NC(=O)C1=CC=C[N+]([C@@H]2O[C@H](COP(=O)([O-])OP(=O)([O-])OC[C@H]3O[C@@H](N4C=NC5=C4N=CN=C5N)[C@H](O)[C@@H]3O)[C@@H](O)[C@H]2O)=C1.[H]O[H]>>O=C([O-])C1=CC(O)=C(O)C=C1.NC(=O)C1=CN([C@@H]2O[C@H](COP(=O)([O-])OP(=O)([O-])OC[C@H]3O[C@@H](N4C=NC5=C4N=CN=C5N)[C@H](O)[C@@H]3O)[C@@H](O)[C@H]2O)C=CC1.[H+].[H+]
Status: approved, chemically balanced.
Gene Ontology function: GO:0019108 aryl-aldehyde dehydrogenase (NAD+) activity
Specific form of: an aromatic aldehyde + NAD(+) + H2O = an aromatic carboxylate + NADH + 2 H(+) (RHEA:11804)

Enzymes curated in Swiss-Prot (1 proteins, 1 organisms):
- Corynebacterium glutamicum (strain ATCC 13032 / DSM 20300 / JCM 1318 / BCRC 11384 / CCUG 27702 / LMG 3730 / NBRC 12168 / NCIMB 10025 / NRRL B-2784 / 534): vdh, Vanillin dehydrogenase (Q8NMB0; physiological direction left-to-right; experimental; PMID:25622822)

Literature: PMID:10222033, PMID:12534466, PMID:25622822, PMID:9579070
